Left side:
- (22E)-3-oxochola-4,22-dien-24-oyl-CoA [(22E)-3-oxochola-4,22-dien-24-oyl-CoA(4−)]: CHEBI:136759; formula C45H64N7O18P3S, charge -4; SMILES C[C@H](/C=C/C(=O)SCCNC(=O)CCNC(=O)[C@H](O)C(C)(C)COP(=O)([O-])OP(=O)([O-])OC[C@H]1O[C@@H](n2cnc3c(N)ncnc32)[C@H](O)[C@@H]1OP(=O)([O-])[O-])[C@H]1CC[C@H]2[C@@H]3CCC4=CC(=O)CC[C@]4(C)[C@H]3CC[C@]12C
- H2O [water]: CHEBI:15377; formula H2O, charge 0; SMILES O
Right side:
- (22R)-hydroxy-3-oxo-chol-4-ene-24-oyl-CoA [3-oxo-chol-4-ene-(22R)-hydroxy-24-oyl-CoA(4−)]: CHEBI:192383; formula C45H66N7O19P3S, charge -4; SMILES C[C@H]([C@H](O)CC(=O)SCCNC(=O)CCNC(=O)[C@H](O)C(C)(C)COP(=O)([O-])OP(=O)([O-])OC[C@H]1O[C@@H](n2cnc3c(N)ncnc32)[C@H](O)[C@@H]1OP(=O)([O-])[O-])[C@H]1CC[C@H]2[C@@H]3CCC4=CC(=O)CC[C@]4(C)[C@H]3CC[C@]12C
Reaction SMILES (left to right): [H][C@@]12CCC3=CC(=O)CC[C@]3(C)[C@@]1([H])CC[C@@]1(C)[C@@]2([H])CC[C@]1([H])[C@]([H])(C)/C=C/C(=O)SCCNC(=O)CCNC(=O)[C@H](O)C(C)(C)COP(=O)([O-])OP(=O)([O-])OC[C@H]1O[C@@H](N2C=NC3=C2N=CN=C3N)[C@H](O)[C@@H]1OP(=O)([O-])[O-].[H]O[H]>>[H][C@@]12CCC3=CC(=O)CC[C@]3(C)[C@@]1([H])CC[C@@]1(C)[C@@]2([H])CC[C@]1([H])[C@]([H])(C)[C@H](O)CC(=O)SCCNC(=O)CCNC(=O)[C@H](O)C(C)(C)COP(=O)([O-])OP(=O)([O-])OC[C@H]1O[C@@H](N2C=NC3=C2N=CN=C3N)[C@H](O)[C@@H]1OP(=O)([O-])[O-]
Status: approved, chemically balanced.

Enzymes curated in Swiss-Prot (2 proteins, 2 organisms):
- Mycobacterium tuberculosis (strain ATCC 25618 / H37Rv): echA19, Enoyl-CoA hydratase EchA19 (O53561; experimental; PMID:33826843)
- Mycolicibacterium smegmatis (strain ATCC 700084 / mc(2)155) (Mycobacterium smegmatis): echA19, Enoyl-CoA hydratase EchA19 (A0R4Q3; by similarity)

Literature: PMID:32649175, PMID:33826843

These participants make up RHEA:72575: (22E)-3-oxochola-4,22-dien-24-oyl-CoA + H2O = (22R)-hydroxy-3-oxo-chol-4-ene-24-oyl-CoA
Gene Ontology function: GO:0080023 (2E)-enoyl-CoA hydratase activity
Cross-references: MetaCyc RXN-12708
Specific form of: a (3R)-3-hydroxyacyl-CoA = a (2E)-enoyl-CoA + H2O (RHEA:26526)
